EC 3.1.1.17: gluconolactonase

Other names: aldonolactonase; lactonase
Class: Hydrolases (EC 3.-.-.-) > Acting on ester bonds (EC 3.1.-.-) > Carboxylic ester hydrolases (EC 3.1.1.-)
Reaction catalysed:
- D-glucono-1,5-lactone + H2O = D-gluconate + H(+)
Rhea reactions: D-glucono-1,5-lactone + H2O = D-gluconate + H(+) (RHEA:10440)
Comments:
- Acts on a wide range of hexono-1,5-lactones.
- Formerly EC 3.1.1.18.
Cofactors recorded on its proteins: Zn(2+) (12), Mn(2+) (12), Ca(2+) (12), Mg(2+) (12), Co(2+) (1)
Pathways recorded on its proteins:
- Cofactor biosynthesis; L-ascorbate biosynthesis via UDP-alpha-D-glucuronate pathway; L-ascorbate from UDP-alpha-D-glucuronate (9)
- Carbohydrate acid metabolism; D-gluconate biosynthesis; D-gluconate from D-glucono-1,5-lactone (1)

Swiss-Prot proteins (13 in 13 organisms):
- Bos taurus (Bovine): RGN (Q9TTJ5)
- Danio rerio (Zebrafish) (Brachydanio rerio): rgn (Q6TLF6)
- Gallus gallus (Chicken): RGN (Q9I923)
- Homo sapiens (Human): RGN (Q15493)
- Macaca fascicularis (Crab-eating macaque) (Cynomolgus monkey): RGN (Q2PFX5)
- Mus musculus (Mouse): Rgn (Q64374)
- Oryctolagus cuniculus (Rabbit): RGN (Q9TTJ6)
- Pongo abelii (Sumatran orangutan) (Pongo pygmaeus abelii): RGN (Q5R837)
- Rattus norvegicus (Rat): Rgn (Q03336)
- Sus scrofa (Pig): RGN (Q06AA3)
- Xenopus laevis (African clawed frog): rgn (Q9I922)
- Xenopus tropicalis (Western clawed frog) (Silurana tropicalis): rgn (Q6DF62)
- Zymomonas mobilis subsp. mobilis (strain ATCC 31821 / ZM4 / CP4): gnl (Q01578)
